OR5B17 (Homo sapiens): relations recorded in Comparative Toxicogenomics Database
This database curates links between chemicals and genes. Its gene-to-gene pairs are inferred by rule, often only because both genes are linked to the same chemical, so the cited papers may not show a direct effect.

OR5B17 is affected by CGP 52608 [PMID 28238834]; aflatoxin B1 [PMID 27153756]; benzo[a]pyrene [PMID 27901495].
OR5B17 is in a complex with RORA.